Curated chemical-gene interactions, Comparative Toxicogenomics Database
Organism: Cavia porcellus

Interactions in context:
- the compound inhibits the reaction [[Tobacco Smoke Pollution co-treated with Capsaicin] results in increased expression of CXCL8 protein] (PMID 22575871)
- the compound inhibits the reaction [Tobacco Smoke Pollution results in decreased activity of MME protein] (PMID 24085318)
- the compound inhibits the reaction [[Tobacco Smoke Pollution co-treated with Capsaicin] results in increased activity of MPO protein] (PMID 22575871)
- the compound inhibits the reaction [[Tobacco Smoke Pollution co-treated with Capsaicin] results in increased expression of PTGR1 protein] (PMID 22575871)
- the compound inhibits the reaction [Tobacco Smoke Pollution results in increased expression of TAC1 protein] (PMID 24085318)
- the compound inhibits the reaction [Tobacco Smoke Pollution results in increased expression of TACR1 protein] (PMID 24085318)
- the compound inhibits the reaction [[Tobacco Smoke Pollution co-treated with Capsaicin] results in increased expression of TNF protein] (PMID 22575871)

Effects on cell and tissue processes:
- the compound inhibits the reaction [[Tobacco Smoke Pollution co-treated with Capsaicin] results in increased neutrophil migration], in Lung (PMID 22575871)
- the compound inhibits the reaction [[Tobacco Smoke Pollution co-treated with Capsaicin] results in increased neutrophil migration], in Trachea (PMID 22575871)
- the compound inhibits the reaction [[Tobacco Smoke Pollution co-treated with Capsaicin] results in decreased superoxide dismutase activity], in Lung (PMID 22575871)

Compound: naringin (MeSH C005274)
